Pathway figure: Overview of JA biosynthesis pathway and related mutants
Paper: Phytoparasitic Nematode Control of Plant Hormone Pathways. Godelieve Gheysen, et al. Plant Physiol. 2019 Apr;179(4):1212-1226. PMC6446774, Figure 2

Caption: Overview of JA biosynthesis pathway and related mutants. Only the main pathway of oxylipin synthesis to jasmonate is shown. Several branches occur that give rise to many other metabolites. In addition, several enzymes are encoded by multiple genes from a gene family, although only one is shown. Intermediates and derivates: 13-HPOT, 13-hydroperoxy-octadecatrienoic acid; 12,13-EOT, 12,13-epoxy octadecatrienoic acid; OPC-8:0, 3-oxo-2-(2-pentenyl)-cyclopentane-1-octanoic acid; JA-Ile, jasmonoyl-Ile. Enzymes: LOX, 13-lipoxygenase; OPR, 12-oxophytodienoate reductase; JAR, jasmonate response locus encoding a jasmonic acid-amido synthetase that converts JA into the bio-active JA-Ile. Mutants: spr2, suppressor of prosystemin response 2 mutant; coi1, the mutant in COI F-box protein involved in jasmonate signaling; jai, jasmonate insensitive, also mutant in COI.
